SH3BP1 (Homo sapiens): relations recorded in Comparative Toxicogenomics Database
This database curates links between chemicals and genes. Its gene-to-gene pairs are inferred by rule, often only because both genes are linked to the same chemical, so the cited papers may not show a direct effect.

SH3BP1 is affected by CGP 52608 [PMID 28238834]; FR900359 [PMID 37730182]; Lactic Acid [PMID 30851411]; N(alpha)-methyl-L-tryptophan [PMID 31054353]; aflatoxin B1 [PMID 32234424]; aristolochic acid A [PMID 33212167]; benzo[a]pyrene [PMID 27901495, 30157460]; benzo[e]pyrene [PMID 30157460]; caffeine [PMID 35688186]; diazinon [PMID 22964155]; dicrotophos [PMID 28302478]; ivermectin [PMID 32959892]; methapyrilene [PMID 30157460]; silicon dioxide [PMID 34973136]; sodium arsenite [PMID 22714537]; sunitinib [PMID 31533062]; temozolomide [PMID 31758290].
SH3BP1 is in a complex with RORA.